Reaction: tetracenomycin B3 = tetracenomycin B1
Not balanced or not checked.
Compounds:
- tetracenomycin B3 (MNXM3364; chebi:32200), C21H14O8, charge 0, SMILES COC1=CC2=C(C(=O)C3=C(O)C4=C(C)C(C(=O)O)=C(O)C=C4C=C3C2=O)C(O)=C1
- tetracenomycin B1 (MNXM9136; chebi:32198), C20H14O6, charge 0, SMILES COC1=CC2=C(C(=O)C3=C(O)C4=C(C)C=C(O)C=C4C=C3C2=O)C(O)=C1

The same reaction in each source database:
- KEGG: Tetracenomycin B3 <=> Tetracenomycin B1
- ModelSEED: Tetracenomycin B3 = Tetracenomycin B1

Names: R06711

Source identifiers: KEGG R06711, ModelSEED rxn07147
MetaNetX MNXR110475
